EC 1.14.14.158: carotene epsilon-hydroxylase

Reaction catalysed:
- alpha-carotene + reduced [NADPH--hemoprotein reductase] + O2 = alpha-cryptoxanthin + oxidized [NADPH--hemoprotein reductase] + H2O + H(+)
- zeinoxanthin + reduced [NADPH--hemoprotein reductase] + O2 = lutein + oxidized [NADPH--hemoprotein reductase] + H2O + H(+)
Other names: carotene epsilon-monooxygenase; CYP97C; CYP97C1; LUT1
Comments:
- A cytochrome heme-thiolate protein (P450).
- Formerly EC 1.14.99.45.
Class: Oxidoreductases (EC 1.-.-.-) > Acting on paired donors, with incorporation or reduction of molecular oxygen. The oxygen incorporated need not be derived from O2 (EC 1.14.-.-) > With reduced flavin or flavoprotein as one donor, and incorporation of one atom of oxygen (EC 1.14.14.-)
Rhea reactions: alpha-carotene + reduced [NADPH--hemoprotein reductase] + O2 = alpha-cryptoxanthin + oxidized [NADPH--hemoprotein reductase] + H2O + H(+) (RHEA:30399); zeinoxanthin + reduced [NADPH--hemoprotein reductase] + O2 = lutein + oxidized [NADPH--hemoprotein reductase] + H2O + H(+) (RHEA:57352)
Cofactors recorded on its proteins: heme (1)

Swiss-Prot proteins (1 in 1 organisms):
- Arabidopsis thaliana (Mouse-ear cress): CYP97C1 (Q6TBX7)
